Organism: Corynebacteriaceae
Source: RegPrecise 3
Regulator type: Transcription factor
Regulation mode: repressor
Genomes: Corynebacterium efficiens YS-314 (4 genes); Corynebacterium glutamicum ATCC 13032 (4 genes)
Most common sites: CCAACTATCTATGAGTTTA, TAAACTCATAGATAGTTGG, TAAACTAACTAAGAGTTTA, TAAACTCTTAGTTAGTTTA

Regulated gene orthologs, most conserved first:
- vanA (Vanillate O-demethylase oxygenase subunit (EC 1.14.13.82)): 2 of 2 genomes (CE0634, cg2616)
- vanB (Vanillate O-demethylase oxidoreductase (EC 1.14.13.-)): 2 of 2 genomes (CE0635, cg2617)
- vanK (Vannilate permease): 2 of 2 genomes (CE0636, cg2618)
- vanR (Vanillate utilization transcriptional regulator VanR, PadR family): 2 of 2 genomes (CE0633, cg2615)

Regulog: VanR - Corynebacteriaceae
Biological process: Vanillate utilization
Effector: Vanillate; Ferulic acid
Regulator family: PadR
